A drug

## Properties
* Formula: C26H26F3NO3. C6H14N4O2
* Exact mass: 631.2982
* Mol weight: 631.68

## Efficacy
* Anti-inflammatory disease, Sphingosine-1-phosphate receptor modulator

## Diseases
* Ulcerative colitis

## Targets
* S1PR1
* S1PR4
* S1PR5

## Pathways of the targets
* Sphingolipid signaling pathway (hsa04071)
* Neuroactive ligand-receptor interaction (hsa04080)
* Efferocytosis (hsa04148)

## Metabolism
* Enzyme: CYP2C8, CYP2C9, CYP3A4, UGT; CYP2C19, CYP2J2

## Class
* Metabolizing enzyme substrate
* DG02918  CYP2C8 substrate
* DG01642  CYP2C9 substrate
* DG01639  CYP2C19 substrate
* DG02954  CYP2J2 substrate
* DG01633  CYP3A/CYP3A4 substrate
* DG02913  CYP3A4 substrate
* DG02924  UGT substrate

The drug described above: Etrasimod arginine (USAN)
KEGG drug D10931
Also called: Etrasimod L-arginine (JAN); Velsipity (TN)

## Classification
* Anatomical Therapeutic Chemical (ATC) classification > L ANTINEOPLASTIC AND IMMUNOMODULATING AGENTS > L04 IMMUNOSUPPRESSANTS > L04A IMMUNOSUPPRESSANTS > L04AE Sphingosine-1-phosphate (S1P) receptor modulators > L04AE05 Etrasimod
* USP drug classification > Immunological Agents > Immunological Agents, Other > Sphingosine 1-Phosphate (S1P) Receptor Modulators > Etrasimod
* Therapeutic category of drugs in Japan > 2  Agents affecting individual organs > 23  Digestive organ agents > 239  Miscellaneous > 2399  Others
* Drug groups > Metabolizing enzyme substrate > DG02918  CYP2C8 substrate > DG02444  Etrasimod
* Drug groups > Metabolizing enzyme substrate > DG01642  CYP2C9 substrate > DG02444  Etrasimod
* Drug groups > Metabolizing enzyme substrate > DG01639  CYP2C19 substrate > DG02444  Etrasimod
* Drug groups > Metabolizing enzyme substrate > DG02954  CYP2J2 substrate > DG02444  Etrasimod
* Drug groups > Metabolizing enzyme substrate > DG01633  CYP3A/CYP3A4 substrate > DG02913  CYP3A4 substrate > DG02444  Etrasimod
* Drug groups > Metabolizing enzyme substrate > DG02924  UGT substrate > DG02444  Etrasimod
* Target-based classification of drugs > G Protein-coupled receptors > Rhodopsin family > Sphingolipid > S1PR1
* Target-based classification of drugs > G Protein-coupled receptors > Rhodopsin family > Sphingolipid > S1PR4
* Target-based classification of drugs > G Protein-coupled receptors > Rhodopsin family > Sphingolipid > S1PR5
* New drug approvals in the USA [br08319.html] > New molecular entities and new therapeutic biological products
* New drug approvals in Europe [br08329.html] > European public assessment reports (EPAR) authorised medicine
* New drug approvals in Japan [br08318.html] > Drugs with new active ingredients
* New drug approvals in the USA, Europe and Japan [br08328.html] > Approval dates by FDA, EMA and PMDA
* Drug metabolizing enzymes and transporters [br08309.html] > Drug metabolizing enzymes
* Pharmacogenomic biomarkers [br08341.html] > Polymorphisms and mutations affecting drug response

## Comment
* Treatment of autoimmune and inflammatory disease
* Therapeutic category: 2399
* ATC code: L04AE05
* Chemical structure group: DG02444
* Product (DG02444): D10931<JP/US>

## Cross-references
* CAS: 1206123-97-8
* PubChem: 342581788
* ChEBI: 229231
